MNXR106279: Mitochondrial Carrier (MC)

Reaction: PMF [side 1] + L-lysine [side 1] + L-arginine [side 2] = PMF [side 2] + L-lysine [side 2] + L-arginine [side 1]
Mass and charge balanced. Transport between compartments.
Compounds:
- PMF (MNXM01; mnx:PMF), H, charge 1, SMILES [H+]
- L-lysine (MNXM1364268; chebi:32551), C6H15N2O2, charge 1, SMILES [NH3+]CCCC[C@H]([NH3+])C(=O)[O-]
- L-arginine (MNXM739527; chebi:32682), C6H15N4O2, charge 1, SMILES NC(=[NH2+])NCCC[C@H]([NH3+])C(=O)[O-]
EC numbers: 2.A.29.19.1

The same reaction in each source database:
- BiGG r2399 (Mitochondrial Carrier (MC)): L-Arginine [cytosol] + H+ [mitochondrion] + L-Lysine [mitochondrion] = H+ [cytosol] + L-Lysine [cytosol] + L-Arginine [mitochondrion]
- VMH r2399: h [cytosol] + L-lysine [cytosol] + L-arginine [mitochondrion] => h [mitochondrion] + L-lysine [mitochondrion] + L-arginine [cytosol]
